Automatic matches of the figure's words to Homo sapiens gene names (unchecked): SMAD2, FZD8, WNT5B, CTNNB1

Caption: Interaction between non-canonical Wnt/β-catenin and TGFβ/Smad signaling pathways to stimulate the fibrogenesis process and transcription of the downstream fibrotic genes. Abbreviations: DKK1—Dickkopf WNT signaling pathway inhibitor 1, β-Cat—β-catenin, EMT—epithelial–mesenchymal transition, N-Cad—neural cadherin, E-Cad—epithelial cadherin. (↑—increased; ↓—decreased)
Paper: Phytochemical Compounds as Promising Therapeutics for Intestinal Fibrosis in Inflammatory Bowel Disease: A Critical Review. Aya A. Touny, et al. Nutrients. 2024 Nov;16(21). PMC11547603, F4
Pathway figure: Interaction between non-canonical Wnt/Beta-catenin and TGFB/Smad signaling pathways to stimulate the fibrogenesis process and transcription of the downstream fibrotic genes
